S-Sulfanylglutathione
KEGG compound C17267
Also called: Glutathione hydrodisulfide

Properties
  Formula: C10H17N3O6S2
  Exact mass: 339.0559
  Mol weight: 339.39

Reactions
  S-Sulfanylglutathione + Oxygen + H2O <=> Glutathione + Sulfite (R08678, EC 1.13.11.18)
  Hydrogen sulfide + Glutathione + Quinone <=> S-Sulfanylglutathione + Hydroquinone (R11929, EC 1.8.5.8)
  S-Sulfanylglutathione + Oxygen <=> S-Sulfinatoglutathione (R11946, EC 1.13.11.18)

Pathways
  Sulfur metabolism (map00920)
  Metabolic pathways (map01100)
  Microbial metabolism in diverse environments (map01120)

Cross-references
  PubChem: 96023674
  ChEBI: 52857
  J-GLOBAL: J2.806.261C
